# hsa-miR-6768-5p

Organism: Homo sapiens
Source: miRTarBase
Content: experimentally tested microRNA to target interactions; genes are those of the organism named

Weak evidence from HITS-CLIP, PMID 19536157 (7):
PLCL1 PPP1CB ZNF532 COBLL1 SPECC1 PKNOX1 RASSF2

Weak evidence from HITS-CLIP, PMID 21572407 (1):
- CCN4 (cellular communication network factor 4)

Weak evidence from HITS-CLIP, PMID 23313552 (7):
SPPL3, RAB11FIP3, NHLRC2, TXNRD1, RIMOC1, ATP9A, CRTC3

Weak evidence from HITS-CLIP, PMID 23824327 (35):
ACOT2, ARPC1B, ASAP2, CDH7, CLNK, DENND2C, DNTTIP2, DUSP18, GGA2, GRID1, LRRC47, MARCHF2, MGAT5, MOSMO, MVB12B, NACC2, NANOS1, NNT, NPBWR1, PKN2, POLQ, PPARGC1B, PRKAG1, SH3PXD2A, SLC22A1,
SMCHD1, SPRY4, STON2, SYNPO2L, TMEM51, TOR1B, UNC5B, VEGFB, WTIP, ZNF583

Weak evidence from HITS-CLIP, PMID 24906430 (5):
BUB1, CRISPLD2, PLCE1, PRKX, ZBTB20

Weak evidence from HITS-CLIP, PMID 27418678 (3):
- CYB5R4 (cytochrome b5 reductase 4)
- INHBA (inhibin subunit beta A)
- NOS1 (nitric oxide synthase 1)

Weak evidence from PAR-CLIP, HITS-CLIP, PMID 21572407 (2):
ARF3, RBM23

Weak evidence from PAR-CLIP, PMID 20371350 (13):
- ARHGDIA (Rho GDP dissociation inhibitor alpha)
- ATP5MC3 (ATP synthase membrane subunit c locus 3)
- FAM120B (family with sequence similarity 120 member B)
- GRPEL2 (GrpE like 2, mitochondrial)
- H3-3B (H3.3 histone B)
- HNRNPA0 (heterogeneous nuclear ribonucleoprotein A0)
- INSIG1 (insulin induced gene 1)
- INTS15 (integrator complex subunit 15)
- NR3C1 (nuclear receptor subfamily 3 group C member 1)
- PTBP3 (polypyrimidine tract binding protein 3)
- SESN3 (sestrin 3)
- WEE1 (WEE1 G2 checkpoint kinase)
- ZNF333 (zinc finger protein 333)

Weak evidence from PAR-CLIP, PMID 21572407 (10):
CNNM2, PHF13, RRM2, WDR26, SLC24A2, PPTC7, PCTP, SZRD1, BEND4, VAC14

Weak evidence from PAR-CLIP, PMID 22012620 (8):
ZBTB5, ESRRB, MTFR1L, FAM3C, CLPP, IFT54, ATXN1L, ZMAT4

Weak evidence from PAR-CLIP, PMID 22100165 (1):
ANTXR2

Weak evidence from PAR-CLIP, PMID 22291592 (3):
- CSNK1G2 (casein kinase 1 gamma 2)
- ID2 (inhibitor of DNA binding 2)
- TRMU (tRNA mitochondrial 2-thiouridylase)

Weak evidence from PAR-CLIP, PMID 23446348 (5):
IL1RAPL1, ZNF703, PITPNC1, PPP1R14C, TESK2

Weak evidence from PAR-CLIP, PMID 23592263 (25):
ATL3, CD81, CDKN1B, DHX33, GIGYF1, HSPA4, KIAA1191, MTCH1, MXRA8, NAP1L1, NFAT5, NOS1AP, PCBP1, PELO, PHB2, PIK3C2B, PSME3, PTPRJ, RHOBTB3, RNF121, SEMA4G, TM9SF3, TPM3, WAC, ZNF587

Weak evidence from PAR-CLIP, PMID 24398324 (2):
TXNIP, CCND1

Weak evidence from PAR-CLIP, PMID 26701625 (18):
ATXN3, CBX2, CBX6, CCAR2, CHERP, DBNDD1, HIC2, HLA-C, KLHDC10, LMNB2, MEF2D, MLLT1, NXPH2, PLXNA1, PRSS8, R3HDM4, RUSF1, SSU72

Weak evidence from PAR-CLIP, PMID 27292025 (3):
CREB5 EIF4H NBPF11
